Pathway figure: Summary of the main effects of diabetes and NRG1 treatment in gastrocnemius muscle
Paper: Neuregulin 1 improves complex 2-mediated mitochondrial respiration in skeletal muscle of healthy and diabetic mice. Gaël Ennequin, et al. Sci Rep. 2017;7:1742. PMC5431817, F4
Automatic matches of the figure's words to Homo sapiens gene names (unchecked): TFAM, NRF1, ERBB4, CD36

Caption: Summary of the main effects of diabetes and NRG1 treatment in gastrocnemius muscle. The abundance of ERBB receptors is increased in diabetic db/db mice. This is associated with increased phosphorylation ratio of ERBB2 and decreased phosphorylation ratios of ERBB3 and ERBB4. Similarly, phosphorylation (activation) of the metabolic regulators AMPK, ACC and ACL is reduced in diabetic mice as well as Pparb and Tfam mRNA expression level. However, mitochondrial respiration in permeabilised fibres is similar in diabetic and control healthy mice. Chronic NRG1 treatment increases ERBB4 phosphorylation and tends to decrease ERBB3 phosphorylation. Among the regulators of the mitochondrial biogenesis pathway, only Pparb mRNA expression is slightly increased by NRG1. However, in NRG1-treated mice, complex 2-mediated mitochondrial respiration and complex 2 subunit abundance are increased. Effect of diabetes: red arrows. Effect of NRG1: green arrows. Figure was produced using Servier Medical Art image bank (http://www.servier.com/Powerpoint-image-bank), which is licensed under a Creative Commons Attribution 3.0 Unported License (http://creativecommons.org/licenses/by/3.0/).
